MNXR119215: polysialic-acid O-acetyltransferase

Reaction: acetyl-CoA (MNXM1104266) + an alpha 2,8-linked polysialic acid (MNXM731449) = an alpha 2,8-linked polysialic acid acetylated at O-9 (MNXM148897) + CoA (MNXM727276)
Mass and charge balanced.
Compounds:
- acetyl-CoA (MNXM1104266; chebi:57288), C23H34N7O17P3S, charge -4, SMILES CC(=O)SCCNC(=O)CCNC(=O)[C@H](O)C(C)(C)COP(=O)([O-])OP(=O)([O-])OC[C@H]1O[C@@H](N2C=NC3=C2N=CN=C3N)[C@H](O)[C@@H]1OP(=O)([O-])[O-]
- an alpha 2,8-linked polysialic acid (MNXM731449; metacycM:CPD-10464), C44H64N4O33*2, charge -4, SMILES [*]O[C@H](CO)[C@@H](O)[C@@H]1O[C@@](O[C@H](CO)[C@@H](O)[C@@H]2O[C@@](O[C@H](CO)[C@@H](O)[C@@H]3O[C@@](O[C@H](CO)[C@@H](O)[C@@H]4O[C@@](O[*])(C(=O)[O-])C[C@H](O)[C@H]4NC(C)=O)(C(=O)[O-])C[C@H](O)[C@H]3NC(C)=O)(C(=O)[O-])C[C@H](O)[C@H]2NC(C)=O)(C(=O)[O-])C[C@H](O)[C@H]1NC(C)=O
- an alpha 2,8-linked polysialic acid acetylated at O-9 (MNXM148897; metacycM:O9-acetyl-polysialic-acid), C46H66N4O34*2, charge -4, SMILES [*]O[C@H](COC(C)=O)[C@@H](O)[C@@H]1O[C@@](O[C@H](CO)[C@@H](O)[C@@H]2O[C@@](O[C@H](CO)[C@@H](O)[C@@H]3O[C@@](O[C@H](CO)[C@@H](O)[C@@H]4O[C@@](O[*])(C(=O)[O-])C[C@H](O)[C@H]4NC(C)=O)(C(=O)[O-])C[C@H](O)[C@H]3NC(C)=O)(C(=O)[O-])C[C@H](O)[C@H]2NC(C)=O)(C(=O)[O-])C[C@H](O)[C@H]1NC(C)=O
- CoA (MNXM727276; chebi:57287), C21H32N7O16P3S, charge -4, SMILES CC(C)(COP(=O)([O-])OP(=O)([O-])OC[C@H]1O[C@@H](N2C=NC3=C2N=CN=C3N)[C@H](O)[C@@H]1OP(=O)([O-])[O-])[C@@H](O)C(=O)NCCC(=O)NCCS
EC numbers: 2.3.1.136 (polysialic-acid O-acetyltransferase)

The same reaction in each source database:
- MetaCyc RXN-15208: an alpha 2,8-linked polysialic acid + acetyl-CoA => an alpha 2,8-linked polysialic acid acetylated at O-9 + coenzyme A
